KRT222 (Homo sapiens): relations recorded in Comparative Toxicogenomics Database
Gene-to-gene relations here were derived automatically, often by joining two papers through a shared chemical. They need not mean that one gene acts on the other.

KRT222 has its expression controlled by NOG [PMID 27188386]; PPARA [PMID 19710929].
KRT222 is affected by 17beta-estradiol [PMID 20106945]; N(alpha)-methyl-L-tryptophan [PMID 31054353]; aflatoxin B1 [PMID 22100608, 27153756]; aldehyde [PMID 25014914]; benzo[a]pyrene [PMID 27901495]; butanal [PMID 26079696]; cisplatin [PMID 27392435]; cyclosporin A [PMID 20106945]; dorsomorphin [PMID 27188386]; nickel atom [PMID 25583101]; pentanal [PMID 26079696]; pirinixic acid [PMID 19710929]; propanal [PMID 26079696]; silicon dioxide [PMID 25895662]; sodium arsenite [PMID 29301061, 37682722]; trichostatin A [PMID 24935251]; valproic acid [PMID 23179753, 24935251, 25979313, 26272509, 27188386]; vorinostat [PMID 27188386].